Curated chemical-gene interactions, Comparative Toxicogenomics Database
Organism: Homo sapiens

The compound results in increased expression of:
- CCND1 (PMID 15862825)

The compound results in increased expression of protein:
- F2 (PMID 4688259)

The compound results in decreased expression of protein:
- SERPINC1 (PMID 4688259)

The compound results in increased expression of mRNA:
- VEGFA (PMID 15860260)

Interactions in context:
- AKR1C2 protein results in increased metabolism of the compound (PMID 22245609)
- AR protein mutant form results in increased susceptibility to the compound (PMID 27473015)
- [AR protein mutant form results in increased susceptibility to the compound] which results in increased activity of AR protein mutant form (PMID 27473015)
- the compound results in increased expression of and results in increased activity of CDK2 protein (PMID 15862825)
- the compound inhibits the reaction [Estrogens results in increased activity of and results in increased expression of F7 protein] (PMID 12456630)
- [Estrogens co-treated with the compound] results in increased expression of LPL protein (PMID 3312052)
- Mifepristone inhibits the reaction [[the compound results in increased activity of PGR protein] which results in increased expression of VEGFA] (PMID 15845615)
- the compound affects the localization of and results in increased phosphorylation of and results in increased activity of PGR protein (PMID 15862825)
- [the compound results in increased activity of PGR protein] which results in increased expression of VEGFA (PMID 15845615)
- TP53 protein inhibits the reaction [the compound results in increased expression of VEGFA mRNA] (PMID 15860260)
- 2,2-bis(hydroxymethyl)-1-azabicyclo(2,2,2,)octan-3-one inhibits the reaction [the compound results in increased expression of VEGFA mRNA] (PMID 15860260)
- Mifepristone inhibits the reaction [the compound results in increased expression of VEGFA mRNA] (PMID 15860260)

Effects on cell and tissue processes:
- the compound results in decreased cell population proliferation, in Mammary Glands, Human, Cells, Cultured (PMID 2683973)
- [the compound co-treated with Testosterone analog] results in decreased spermatogenesis (PMID 3297020)
- [the compound co-treated with Testosterone] results in decreased spermatogenesis, in Testis (PMID 15572414)
- [Testosterone co-treated with the compound] results in decreased spermatogenesis, in Testis (PMID 16318399)

Compound: Progestins (MeSH D011372)
